Organism: Homo sapiens

Ligands in cell-cell communication lists:
1. HSP90AA1 (Heat shock protein HSP 90-alpha): listed by Baccin 2019 (via LIANA), CellTalkDB, Cellinker (via LIANA), EMBRACE (via LIANA), LRdb, OmniPath ligrecextra, Ramilowski 2015, connectomeDB2020, iTALK; secreted ligand; literature supported; PMID 9843494, 10982807, 29924966
2. S100A10 (Protein S100-A10): listed by CellTalkDB, ConnectomeDB2025, LIANA consensus, NicheNet v2; inferred from the human pair; PMID 19847291
3. SHANK2 (SH3 and multiple ankyrin repeat domains protein 2): listed by CellTalkDB, LIANA consensus; PMID 14679199
4. (±)-2-Octanol: listed by MetaLinksDB; metabolite activation; score 700
5. 1-Heptanol: listed by MetaLinksDB; metabolite activation; score 700
6. AVP (Vasopressin-neurophysin 2-copeptin): listed by NicheNet v1; predicted
7. Adenosine: listed by MetaLinksDB; metabolite activation; score 791
8. Adenosine triphosphate: listed by MetaLinksDB; metabolite activation; score 999
9. CDH1 (Cadherin-1): listed by NicheNet v1; predicted
10. Cyclic AMP: listed by MetaLinksDB; metabolite activation; score 990
11. DSG1 (Desmoglein-1): listed by NicheNet v1; predicted
12. Decyl alcohol: listed by MetaLinksDB; metabolite activation; score 722
13. EGF (Pro-epidermal growth factor): listed by NicheNet v1; predicted
14. FAT1 (Protocadherin Fat 1): listed by NicheNet v1; predicted
15. FAT2 (Protocadherin Fat 2): listed by NicheNet v1; predicted
16. GRN (Progranulin): listed by NicheNet v1; predicted
17. Glyburide: listed by MetaLinksDB; metabolite inhibition; score 989
18. Hydrogen carbonate: listed by MetaLinksDB; metabolite inhibition; score 967
19. Ibuprofen: listed by MetaLinksDB; metabolite inhibition; score 816; score 815
20. LGALS3 (Galectin-3): listed by NicheNet v1; predicted
21. Octanol: listed by MetaLinksDB; metabolite activation; score 722
22. PCDH15 (Protocadherin-15): listed by NicheNet v1; predicted
23. PCDHB8 (Protocadherin beta-8): listed by NicheNet v1; predicted
24. PKD1 (Polycystin-1): listed by NicheNet v1; predicted
25. Serotonin: listed by MetaLinksDB; metabolite activation; score 700
26. TJP1 (Tight junction protein 1): listed by Cellinker (via LIANA)
27. TRO (Trophinin): listed by NicheNet v1; predicted
28. Taurolithocholic acid 3-sulfate: listed by MetaLinksDB; metabolite inhibition; score 700
29. Tetramethylpyrazine: listed by MetaLinksDB; metabolite activation; score 700
30. WNT5A (Protein Wnt-5a): listed by NicheNet v1; predicted

Receptor: CFTR
Protein name: Cystic fibrosis transmembrane conductance regulator